Curated chemical-gene interactions, Comparative Toxicogenomics Database
Organism: Mus musculus

The compound results in increased expression of protein:
- Cel, Hmox1 (PMID 32506039)

Interactions in context:
- GPD2 protein inhibits the reaction [the compound results in increased abundance of alpha-glycerophosphoric acid] (PMID 31974165)
- GPD2 protein inhibits the reaction [the compound results in increased abundance of Glucose-6-Phosphate] (PMID 31974165)
- [PRKAA1 gene mutant form co-treated with PRKAA2 gene mutant form] affects the susceptibility to [the compound co-treated with S 4048] (PMID 31974165)
- [[PRKAA1 gene mutant form co-treated with PRKAA2 gene mutant form] affects the susceptibility to [the compound co-treated with S 4048]] which results in decreased abundance of Adenosine Triphosphate (PMID 31974165)

Effects on cell and tissue processes:
- the compound inhibits the reaction [phosphine results in decreased cytochrome-c oxidase activity], in Brain, Mitochondria (PMID 34448514)
- the compound inhibits the reaction [phosphine results in decreased cytochrome-c oxidase activity], in Heart, Mitochondria (PMID 34448514)
- the compound inhibits the reaction [phosphine results in decreased cytochrome-c oxidase activity], in Liver, Mitochondria (PMID 34448514)
- the compound results in increased glucose 6-phosphate metabolic process, in Liver, Hepatocytes, Cells, Cultured (PMID 31974165)
- [the compound results in increased glucose 6-phosphate metabolic process] which results in increased abundance of Glucose-6-Phosphate, in Liver, Hepatocytes, Cells, Cultured (PMID 31974165)
- Aminooxyacetic Acid inhibits the reaction [Dinitrophenols inhibits the reaction [the compound results in increased glycerol-3-phosphate metabolic process]], in Liver, Hepatocytes, Cells, Cultured (PMID 31974165)
- Aminooxyacetic Acid inhibits the reaction [Dinitrophenols inhibits the reaction [[the compound results in increased glycerol-3-phosphate metabolic process] which results in increased abundance of alpha-glycerophosphoric acid]], in Liver, Hepatocytes, Cells, Cultured (PMID 31974165)
- Aminooxyacetic Acid inhibits the reaction [Metformin inhibits the reaction [the compound results in increased glycerol-3-phosphate metabolic process]], in Liver, Hepatocytes, Cells, Cultured (PMID 31974165)
- Aminooxyacetic Acid inhibits the reaction [Metformin inhibits the reaction [[the compound results in increased glycerol-3-phosphate metabolic process] which results in increased abundance of alpha-glycerophosphoric acid]], in Liver, Hepatocytes, Cells, Cultured (PMID 31974165)
- Aminooxyacetic Acid promotes the reaction [the compound results in increased glycerol-3-phosphate metabolic process], in Liver, Hepatocytes, Cells, Cultured (PMID 31974165)
- Aminooxyacetic Acid promotes the reaction [[the compound results in increased glycerol-3-phosphate metabolic process] which results in increased abundance of alpha-glycerophosphoric acid], in Liver, Hepatocytes, Cells, Cultured (PMID 31974165)
- the compound results in increased glycerol-3-phosphate metabolic process, in Liver, Hepatocytes, Cells, Cultured (PMID 31974165)
- [the compound results in increased glycerol-3-phosphate metabolic process] which results in increased abundance of alpha-glycerophosphoric acid, in Liver, Hepatocytes, Cells, Cultured (PMID 31974165)
- Dinitrophenols inhibits the reaction [the compound results in increased glycerol-3-phosphate metabolic process], in Liver, Hepatocytes, Cells, Cultured (PMID 31974165)
- Dinitrophenols inhibits the reaction [[the compound results in increased glycerol-3-phosphate metabolic process] which results in increased abundance of alpha-glycerophosphoric acid], in Liver, Hepatocytes, Cells, Cultured (PMID 31974165)
- Metformin inhibits the reaction [the compound results in increased glycerol-3-phosphate metabolic process], in Liver, Hepatocytes, Cells, Cultured (PMID 31974165)
- Metformin inhibits the reaction [[the compound results in increased glycerol-3-phosphate metabolic process] which results in increased abundance of alpha-glycerophosphoric acid], in Liver, Hepatocytes, Cells, Cultured (PMID 31974165)

Compound: Dihydroxyacetone (MeSH D004098)
